2-Deoxyecdysone
KEGG compound C16495
Also called: (3beta,5beta,22R)-3,14,22,25-Tetrahydroxycholest-7-en-6-one

[Properties]
- Formula: C27H44O5
- Exact mass: 448.3189
- Mol weight: 448.63

[Reactions]
- 2,22-Dideoxyecdysone + Oxygen + 2 Reduced adrenal ferredoxin + 2 H+ <=> 2-Deoxyecdysone + 2 Oxidized adrenal ferredoxin + H2O (R08134, EC 1.14.15.44, 1.14.-.-)
- 2-Deoxyecdysone <=> Ecdysone (R08135, EC 1.14.-.-)

[Pathways]
- Insect hormone biosynthesis (map00981)
- Metabolic pathways (map01100)

[Modules]
- Molting hormone biosynthesis, 2,22,25-trideoxyecdysone => ecdysone => 20-hydroxyecdysone (M01013)

[Classification]
- Lipids > ST  Sterol lipids > ST01 Sterols > ST0101 Cholesterol and derivatives

[Cross-references]
- CAS: 31575-91-4
- PubChem: 47205791
- LIPIDMAPS: LMST01010182
- NIKKAJI: J39.048H
